An enzyme class
Reactions measured:
- H2O + N-Carbamoyl-beta-alanine <-> CO2 + NH3 + beta-Alanine
- H2O + 3-Ureidoisobutyrate <-> CO2 + NH3 + 3-Aminoisobutanoate
- H2O + N-Carbamoyl-beta-aminoisobutyrate <-> CO2 + NH3 + 3-Aminoisobutanoate

EC 3.5.1.6, beta-ureidopropionase (SABIO-RK enzyme)
Other names: N-carbamoyl-beta-alanine amidohydrolase
Class: Hydrolases > Acting on carbon-nitrogen bonds, other than peptide bonds > In linear amides